Organism: Homo sapiens

Ligands in cell-cell communication lists:
- Arachidonic acid: listed by MEBOCOST; metabolite channel

Receptor: LRRC8C
Protein name: Volume-regulated anion channel subunit LRRC8C